Caption: Two main pathways of mitophagy are presented: (1) PINK/Parkin pathway. In healthy mitochondria, Pink1 is imported into mitochondria and degraded by the inner mitochondrial membrane protease PARL. In response to mitochondrial stress, mitochondrial membrane potential is dissipated, and full-length PINK1 accumulates on mitochondrial outer membrane. Pink1 then recruits Parkin to damaged mitochondria, and Parkin ubiquitinylates outer membrane proteins to induce and promote autophagic removal of mitochondria. (2) BNIP3/NIX pathway. In healthy cells, Bcl-2 interacts and inhibits Beclin 1. Under conditions such as erythrocyte maturation and hypoxia, Nix and BNIP3 are activated respectively. Both NIX and BNIP3 may interact with Bcl-2 to release Beclin 1, which induces autophagic removal of mitochondria.
Paper: Mitochondrial Function and Disturbances in the Septic Kidney. Samir M. Parikh, et al. Semin Nephrol. ;35(1):108-119. PMC4465453, Figure 3
Pathway figure: Mitochondrial Function and Disturbances in the Septic Kidney
